EC 6.5.1.4: RNA 3'-terminal-phosphate cyclase (ATP)

Other names: RNA-3'-phosphate cyclase; RNA cyclase
Class: Ligases (EC 6.-.-.-) > Forming phosphoric ester bonds (EC 6.5.-.-) > Forming phosphoric ester bonds (EC 6.5.1.-)
Reaction catalysed:
- a 3'-end 3'-phospho-ribonucleotide-RNA + ATP = a 3'-end 2',3'-cyclophospho-ribonucleotide-RNA + AMP + diphosphate
Rhea reactions: a 3'-end 3'-phospho-ribonucleotide-RNA + ATP = a 3'-end 2',3'-cyclophospho-ribonucleotide-RNA + AMP + diphosphate (RHEA:23976)
Comments:
- The enzyme converts the 3'-terminal phosphate of various RNA substrates into the 2',3'-cyclic phosphodiester in an ATP-dependent reaction.
- Catalysis occurs by a three-step mechanism, starting with the activation of the enzyme by ATP, forming a phosphoramide bond between adenylate and a histidine residue.
- The adenylate group is then transferred to the 3'-phosphate terminus of the substrate, forming the capped structure [RNA]-3'-(5'-diphosphoadenosine).
- Finally, the enzyme catalyzes an attack of the vicinal O-2' on the 3'-phosphorus, which results in formation of cyclic phosphate and release of the adenylate.
- The enzyme also has a polynucleotide 5' adenylation activity. cf. EC 6.5.1.5.

Swiss-Prot proteins (90 in 90 organisms):
- Aeropyrum pernix (strain ATCC 700893 / DSM 11879 / JCM 9820 / NBRC 100138 / K1): rtcA (Q9YES0)
- Aquifex aeolicus (strain VF5): rtcA (O66884)
- Archaeoglobus fulgidus (strain ATCC 49558 / DSM 4304 / JCM 9628 / NBRC 100126 / VC-16): rtcA (O28837)
- Bos taurus (Bovine): RTCA (Q2HJ88)
- Caldivirga maquilingensis (strain ATCC 700844 / DSM 13496 / JCM 10307 / IC-167): rtcA (A8MAV7)
- Desulfurococcus amylolyticus (strain DSM 18924 / JCM 16383 / VKM B-2413 / 1221n) (Desulfurococcus kamchatkensis): rtcA (B8D680)
- Dictyostelium discoideum (Social amoeba): rtca (O15746)
- Drosophila melanogaster (Fruit fly): Rtca (O77264)
- Ectopseudomonas mendocina (strain ymp) (Pseudomonas mendocina): rtcA (A4XRJ0)
- Escherichia coli (strain 55989 / EAEC): rtcA (B7L4U9)
- Escherichia coli (strain ATCC 8739 / DSM 1576 / NBRC 3972 / NCIMB 8545 / WDCM 00012 / Crooks): rtcA (B1IP46)
- Escherichia coli (strain K12 / DH10B): rtcA (B1X765)
- Escherichia coli (strain K12 / MC4100 / BW2952): rtcA (C4ZVX1)
- Escherichia coli (strain K12): rtcA (P46849)
- Escherichia coli (strain SMS-3-5 / SECEC): rtcA (B1LI80)
- Escherichia coli (strain UTI89 / UPEC): rtcA (Q1R5L5)
- Escherichia coli O127:H6 (strain E2348/69 / EPEC): rtcA (B7UKC4)
- Escherichia coli O139:H28 (strain E24377A / ETEC): rtcA (A7ZSU9)
- Escherichia coli O157:H7: rtcA (P58127)
- Escherichia coli O157:H7 (strain EC4115 / EHEC): rtcA (B5YTX2)
- Escherichia coli O17:K52:H18 (strain UMN026 / ExPEC): rtcA (B7NE24)
- Escherichia coli O1:K1 / APEC: rtcA (A1AGU3)
- Escherichia coli O45:K1 (strain S88 / ExPEC): rtcA (B7MDP5)
- Escherichia coli O6:H1 (strain CFT073 / ATCC 700928 / UPEC): rtcA (Q8FCS8)
- Escherichia coli O6:K15:H31 (strain 536 / UPEC): rtcA (Q0TC48)
- Escherichia coli O7:K1 (strain IAI39 / ExPEC): rtcA (B7NMI4)
- Escherichia coli O8 (strain IAI1): rtcA (B7M2I0)
- Escherichia coli O81 (strain ED1a): rtcA (B7N1J7)
- Escherichia coli O9:H4 (strain HS): rtcA (A8A5M8)
- Escherichia fergusonii (strain ATCC 35469 / DSM 13698 / CCUG 18766 / IAM 14443 / JCM 21226 / LMG 7866 / NBRC 102419 / NCTC 12128 / CDC 0568-73): rtcA (B7LSC2)
- Gloeothece citriformis (strain PCC 7424) (Cyanothece sp. (strain PCC 7424)): rtcA (B7KCF3)
- Halobacterium salinarum (strain ATCC 29341 / DSM 671 / R1): rtcA (B0R414)
- Halobacterium salinarum (strain ATCC 700922 / JCM 11081 / NRC-1) (Halobacterium halobium): rtcA (Q9HRE8)
- Homo sapiens (Human): RTCA (O00442)
- Hyperthermus butylicus (strain DSM 5456 / JCM 9403 / PLM1-5): rtcA (A2BN21)
- Ignicoccus hospitalis (strain KIN4/I / DSM 18386 / JCM 14125): rtcA (A8A9W2)
- Korarchaeum cryptofilum (strain OPF8): rtcA (B1L6E9)
- Koribacter versatilis (strain Ellin345): rtcA (Q1IS76)
- Macaca fascicularis (Crab-eating macaque) (Cynomolgus monkey): RTCA (Q4R3J0)
- Metallosphaera sedula (strain ATCC 51363 / DSM 5348 / JCM 9185 / NBRC 15509 / TH2): rtcA (A4YEC3)
- Methanocaldococcus jannaschii (strain ATCC 43067 / DSM 2661 / JAL-1 / JCM 10045 / NBRC 100440) (Methanococcus jannaschii): rtcA (Q60335)
- Methanococcoides burtonii (strain DSM 6242 / NBRC 107633 / OCM 468 / ACE-M): rtcA (Q12V70)
- Methanopyrus kandleri (strain AV19 / DSM 6324 / JCM 9639 / NBRC 100938): rtcA (Q8TZC9)
- Methanosarcina acetivorans (strain ATCC 35395 / DSM 2834 / JCM 12185 / C2A): rtcA (Q8TH85)
- Methanosarcina barkeri (strain Fusaro / DSM 804): rtcA (Q46DV9)
- Methanosarcina mazei (strain ATCC BAA-159 / DSM 3647 / Goe1 / Go1 / JCM 11833 / OCM 88) (Methanosarcina frisia): rtcA (Q8PXC4)
- Methanothermobacter thermautotrophicus (strain ATCC 29096 / DSM 1053 / JCM 10044 / NBRC 100330 / Delta H) (Methanobacterium thermoautotrophicum): rtcA (O27937)
- Methanothrix thermoacetophila (strain DSM 6194 / JCM 14653 / NBRC 101360 / PT) (Methanosaeta thermophila): rtcA (A0B532)
- Methylococcus capsulatus (strain ATCC 33009 / NCIMB 11132 / Bath): rtcA (Q609M1)
- Mus musculus (Mouse): RtcA (Q9D7H3)
- Nitrosospira multiformis (strain ATCC 25196 / NCIMB 11849 / C 71): rtcA (Q2Y720)
- Nostoc punctiforme (strain ATCC 29133 / PCC 73102): rtcA (B2IWJ8)
- Nostoc sp. (strain PCC 7120 / SAG 25.82 / UTEX 2576): rtcA (Q8YVS3)
- Pongo abelii (Sumatran orangutan) (Pongo pygmaeus abelii): RTCA (Q5R7P3)
- Pseudomonas aeruginosa (strain ATCC 15692 / DSM 22644 / CIP 104116 / JCM 14847 / LMG 12228 / 1C / PRS 101 / PAO1): rtcA (Q9HVJ9)
- Pseudomonas aeruginosa (strain LESB58): rtcA (B7V0C8)
- Pseudomonas aeruginosa (strain UCBPP-PA14): rtcA (Q02G92)
- Pseudomonas fluorescens (strain ATCC BAA-477 / NRRL B-23932 / Pf-5): rtcA (Q4KEB8)
- Pyrobaculum aerophilum (strain ATCC 51768 / DSM 7523 / JCM 9630 / CIP 104966 / NBRC 100827 / IM2): rtcA (Q8ZST4)
- Pyrobaculum calidifontis (strain DSM 21063 / JCM 11548 / VA1): rtcA (A3MXQ7)
- Pyrobaculum islandicum (strain DSM 4184 / JCM 9189 / GEO3): rtcA (A1RSJ7)
- Pyrobaculum neutrophilum (strain DSM 2338 / JCM 9278 / NBRC 100436 / V24Sta) (Thermoproteus neutrophilus): rtcA (B1YDJ1)
- Pyrococcus abyssi (strain GE5 / Orsay): rtcA (Q9V0Z6)
- Pyrococcus horikoshii (strain ATCC 700860 / DSM 12428 / JCM 9974 / NBRC 100139 / OT-3): rtcA (O59198)
- Ralstonia nicotianae (strain ATCC BAA-1114 / GMI1000) (Ralstonia solanacearum): rtcA (Q8Y2V6)
- Saccharolobus islandicus (strain L.S.2.15 / Lassen #1) (Sulfolobus islandicus): rtcA (C3MKC1)
- Saccharolobus islandicus (strain M.14.25 / Kamchatka #1) (Sulfolobus islandicus): rtcA (C3MU91)
- Saccharolobus islandicus (strain M.16.27) (Sulfolobus islandicus): rtcA (C3N179)
- Saccharolobus islandicus (strain M.16.4 / Kamchatka #3) (Sulfolobus islandicus): rtcA (C4KKE6)
- Saccharolobus islandicus (strain Y.G.57.14 / Yellowstone #1) (Sulfolobus islandicus): rtcA (C3N969)
- Saccharolobus islandicus (strain Y.N.15.51 / Yellowstone #2) (Sulfolobus islandicus): rtcA (C3NMT8)
- Saccharolobus solfataricus (strain ATCC 35092 / DSM 1617 / JCM 11322 / P2) (Sulfolobus solfataricus): rtcA (Q97W04)
- Salmonella agona (strain SL483): rtcA (B5F8N4)
- Salmonella enteritidis PT4 (strain P125109): rtcA (B5R378)
- Salmonella gallinarum (strain 287/91 / NCTC 13346): rtcA (B5R7J6)
- Salmonella heidelberg (strain SL476): rtcA (B4TKU5)
- Salmonella paratyphi C (strain RKS4594): rtcA (C0Q0J3)
- Salmonella typhimurium (strain LT2 / SGSC1412 / ATCC 700720): rtcA (Q8ZLI0)
- Shigella boydii serotype 18 (strain CDC 3083-94 / BS512): rtcA (B2U3M8)
- Shigella boydii serotype 4 (strain Sb227): rtcA (Q31VL3)
- Shigella dysenteriae serotype 1 (strain Sd197): rtcA (Q32AN4)
- Shigella sonnei (strain Ss046): rtcA (Q3YWK6)
- Staphylothermus marinus (strain ATCC 43588 / DSM 3639 / JCM 9404 / F1): rtcA (A3DN24)
- Sulfolobus acidocaldarius (strain ATCC 33909 / DSM 639 / JCM 8929 / NBRC 15157 / NCIMB 11770): rtcA (Q4JB78)
- Sulfurisphaera tokodaii (strain DSM 16993 / JCM 10545 / NBRC 100140 / 7) (Sulfolobus tokodaii): rtcA (Q974U1)
- Thermococcus gammatolerans (strain DSM 15229 / JCM 11827 / EJ3): rtcA (C5A2A3)
- Thermococcus kodakarensis (strain ATCC BAA-918 / JCM 12380 / KOD1) (Pyrococcus kodakaraensis (strain KOD1)): rtcA (Q5JIQ0)
- Thermococcus onnurineus (strain NA1): rtcA (B6YSJ5)
- Thermococcus sibiricus (strain DSM 12597 / MM 739): rtcA (C6A4N4)
- Trichormus variabilis (strain ATCC 29413 / PCC 7937) (Anabaena variabilis): rtcA (Q3M6L1)
